# LOL1 regulon

Organism: Arabidopsis thaliana
Source: ATRM (Arabidopsis Transcriptional Regulatory Map)

Repressed targets (1):
- CSD1 (AT1G08830), copper/zinc superoxide dismutase 1: PMID 15980203

Regulator gene: AT1G32540, lsd one like 1
